# methylphosphonate synthase
EC 1.13.11.73
Class: Oxidoreductases > Acting on single donors with incorporation of molecular oxygen (oxygenases) > With incorporation of two atoms of oxygen
Systematic name: 2-hydroxyethylphosphonate:oxygen 1,2-oxidoreductase (methylphosphonate-forming)
Also called: mpnS (gene name); 2-hydroxyethylphosphonate:O2 1,2-oxidoreductase (methylphosphonate-forming)

Reaction:
  2-hydroxyethylphosphonate + O2 = methylphosphonate + hydrogen carbonate

Reactions in KEGG:
  2-Hydroxyethylphosphonate + Oxygen <=> Methylphosphonate + HCO3- (R10191)

Substrates:
  2-hydroxyethylphosphonate; O2

Products:
  methylphosphonate; hydrogen carbonate

Pathways:
  Phosphonate and phosphinate metabolism (map00440)
  Metabolic pathways (map01100)

Comment:
  Isolated from the marine archaeon Nitrosopumilus maritimus.

Orthologs:
  methylphosphonate synthase (mpnS, K18049)

History:
  EC 1.13.11.73 created 2012

References:
  Metcalf WW et al. Synthesis of methylphosphonic acid by marine microbes: a source for methane in the aerobic ocean. Science 337:1104-7 (2012) PMID:22936780
